Class: enzyme

Ligands:
1. Approved drug: belinostat (inhibitor, inhibition, non-selective; pEC50 7.4; human; PMID 17868033)
2. Approved drug: belinostat (inhibitor, inhibition, non-selective; pKi 9.1; human; PMID 20139990)
3. Approved drug: entinostat (inhibitor, inhibition; pKi 7.7; human; PMID 20139990)
4. Approved drug: entinostat (inhibitor, inhibition; pEC50 6.7; human; PMID 17868033)
5. Approved drug: givinostat (inhibitor, inhibition, non-selective; pKi 8.7; human; PMID 20139990)
6. Approved drug: givinostat (inhibitor, inhibition, non-selective; pEC50 7.6; human; PMID 17868033)
7. Approved drug: panobinostat (inhibitor, inhibition; pEC50 8.5; human; PMID 17868033)
8. Approved drug: romidepsin (inhibitor, inhibition; pKi 11.8; human; PMID 20139990)
9. Approved drug: tucidinostat (inhibitor, inhibition; human; PMID 20060381)
10. Approved drug: valproic acid (inhibitor, inhibition; pIC50 3.4; human; PMID 11473107)
11. Approved drug: vorinostat (inhibitor, inhibition; pKi 8.9; human; PMID 20139990)
12. ACY-738 (inhibitor, inhibition; pIC50 7.0; human; PMID 23954848)
13. BML-281 (inhibitor, inhibition; pIC50 7.0; human; PMID 18642892)
14. CHR-3996 (inhibitor, inhibition; pIC50 8.5; human; PMID 21080647)
15. CUDC-101 (inhibitor, inhibition, non-selective; pIC50 8.4; human; PMID 20143778)
16. J27644 (inhibitor, inhibition; pIC50 6.6; human; PMID 37463500)
17. KA1010 (inhibitor, inhibition; pIC50 6.4; human; PMID 27222932)
18. RGFP109 (inhibitor, inhibition, selective; pKi 7.5; human; PMID 20098685)
19. SS-208 (inhibitor, inhibition; pIC50 5.9; human; PMID 31414801)
20. abexinostat (inhibitor, inhibition; pIC50 8.1; human; PMID 16731764)
21. apicidin (inhibitor, inhibition; pKi 10.4; human; PMID 20139990)
22. butyric acid (inhibitor, inhibition, non-selective; pIC50 4.8; human; PMID 21874153)
23. citarinostat (inhibitor, inhibition; pIC50 7.5; human; PMID 27926524)
24. compound 23f [Zhang et al., 2025] (inhibitor, inhibition; pIC50 6.7; human)
25. compound 25ap [PMID: 37796543] (inhibitor, inhibition; pIC50 9.9; human; PMID 37796543)
26. dacinostat (inhibitor, inhibition, non-selective; pKi 9.3; human; PMID 20139990)
27. domatinostat (inhibitor, inhibition; pIC50 6.8; human; PMID 32163814)
28. fimepinostat (inhibitor, inhibition; pIC50 8.8; human; PMID 22693356)
29. martinostat (inhibitor, inhibition; pIC50 9.5; human; PMID 25203558)
30. mocetinostat (inhibitor, inhibition; pKi 8.1; human; PMID 20139990)
31. nexturastat A (inhibitor, inhibition; pIC50 5.5; human; PMID 23009203)
32. pracinostat (inhibitor, inhibition, non-selective; pIC50 7.3; human; PMID 20197387)
33. quisinostat (inhibitor, inhibition; pIC50 10.0; human; PMID 19861438)
34. resminostat (inhibitor, inhibition, selective; pIC50 7.4; human; PMID 20201941)
35. ricolinostat (inhibitor, inhibition; pIC50 7.2; human; PMID 22262760)
36. scriptaid (inhibitor, inhibition; pKi 8.8; human; PMID 20139990)
37. suprastat (inhibitor, inhibition; pIC50 6.9; human; PMID 32815366)
38. tacedinaline (inhibitor, inhibition; pIC50 6.2; human; PMID 18182289)
39. tacedinaline (inhibitor, inhibition; pKi 7.3; human; PMID 20139990)
40. trichostatin A (inhibitor, inhibition; pKi 9.7; human; PMID 20139990)
41. tubastatin A (inhibitor, inhibition; pIC50 4.9; human)

Target: histone deacetylase 1
Family: Histone deacetylases (HDACs)
Genes: human HDAC1; mouse Hdac1; rat Hdac1